Organism: Escherichia coli K-12
Assembly: Heteroundecamer

Components:
tolC (Outer membrane protein TolC, UniProt P02930), 3 copies
macA (Macrolide export protein MacA, UniProt P75830), 6 copies
macB (Macrolide export ATP-binding/permease protein MacB, UniProt P75831), 2 copies

EC: 3.6.3
PDB structures: 3fpp, 1ek9, 5nik, 5nil
EMDB maps: 1885, 3652, 3653
Evidence: physical interaction evidence used in manual assertion (ECO:0000353)
References: PMID 20307498

Complex: MacAB-TolC ABC transporter complex
Complex Portal accession: CPX-2107
Also called: MacABTolC; MacA-MacB-TolC; efflux pump MacAB-TolC; MacAB-TolC pump; MacA-MacB-TolC pump; macrolide transporter; macrolide transporter complex; macrolide transporter MacAB-TolC complex; macrolide-specific extrusion pump

Tripartite, ATP-dependent efflux pump spanning the entire cell membrane system. Drives the efflux of antibiotics and other toxins (specifically macrolide compounds containing 14- and 15-membered lactones). May also play a role in the transport of glycolipids.

Properties: MacB is the dimeric, non-canonical ATP-binding cassette (ABC) transporter subunit containing 4 transmembrane domains which span the entire inner membrane. It binds to the periplasmic membrane fusion protein MacA. MacA is hexameric and binds directly to MacB and TolC facilitating direct channelling of toxins out of the cell. It consists of an alpha-helical, TolC-binding barrel domain, an intermediate, lipyl domain and a beta-barrel domain which is the likely MacB binding domain. It may also have a plasma membrane binding domain (through its N- and C-termini) but does not bind directly to the outer membrane. It appears to enhance the ATPase activity of MacB. TolC is trimeric and has two major domains, a transmembrane beta-barrel spanning the entire outer membrane and an alpha-helical periplasmic barrel domain through which it binds to MacA. MacA and TolC appear to interact allosterically in a tip-to-tip fashion through the 'cogwheel' alpha-hairpin tip regions of both complexes. Conserved residues Arg-131, Leu-135 and Ser-142 of MacA appear to be crucial for the binding to TolC. ATP binds to MacB.

Gene Ontology: membrane (GO:0016020); MacAB-TolC complex (GO:1990196); ATPase-coupled xenobiotic transmembrane transporter activity (GO:0008559); xenobiotic detoxification by transmembrane export across the plasma membrane (GO:1990961); efflux transmembrane transporter activity (GO:0015562); ATPase-coupled xenobiotic transmembrane transporter activity (GO:0008559); ATP binding (GO:0005524)